small acid-soluble spore protein (thioredoxin-like protein)
KEGG ortholog K06434
Symbol: tlp

## Functional classification
  KEGG Orthology (KO) > Not Included in Pathway or Brite > Unclassified: signaling and cellular processes > Cell growth

## Genes in model organisms
  Bacillus subtilis subsp. subtilis 168: tlp

## References
  Cabrera-Hernandez A et al. Regulation of four genes encoding small, acid-soluble spore proteins in Bacillus subtilis. Gene 232:1-10 (1999) doi:10.1016/S0378-1119(99)00124-9
